Relations of Homo sapiens KRAS in Comparative Toxicogenomics Database, through Pathway Commons
This database curates links between chemicals and genes. Its gene-to-gene pairs are inferred by rule, often only because both genes are linked to the same chemical, so the cited papers may not show a direct effect.

KRAS changes the state of CASP3 [PMID 27222248]; CASP8 [PMID 27222248]; CIP2A [PMID 24493623]; ELK1 [PMID 27222248]; MAPK1 [PMID 3287375, 8635462, 10228164, 11689445, 11726503, 12904306 and 37 more]; MAPK3 [PMID 3287375, 15035987, 15630448, 16364920, 16879721, 17603482 and 30 more]; MAPK8 [PMID 24576621]; MMP2 [PMID 27510461]; MMP9 [PMID 25273566]; MTOR [PMID 1652056, 7982920, 8052307, 9029085, 9307042, 9593664 and 28 more]; PARP1 [PMID 24045185, 24576621, 27222248]; PTK2 [PMID 24045185]; TP53.
KRAS controls consumption of GTP [PMID 28154176].
KRAS controls expression of AGT; BCL2L11 [PMID 24576621]; CDKN1A; CDKN2A; DDIT3 [PMID 27222248]; ERN1 [PMID 27222248]; HSPA5 [PMID 27222248]; MAPK1 [PMID 27510461]; MAPK3 [PMID 27510461]; MCL1 [PMID 24576621]; MIR134 [PMID 27510461]; MIR155 [PMID 27510461]; MIR205 [PMID 27510461]; MTOR [PMID 24493623]; MYC [PMID 24045185]; TNFRSF10B [PMID 27222248].
KRAS has its expression controlled by MIRLET7C [PMID 24704393]; NOG [PMID 27188386]; PARP1 [PMID 28444915]; PPARA [PMID 19710929].
KRAS has its state changed by AQP7 [PMID 11972053, 31009485]; AQP9 [PMID 11972053, 19341753, 31009485]; AS3MT [PMID 28537708, 31009485]; CTSL [PMID 23968587, 31009485]; CYP2E1 [PMID 12705718, 17384900]; GSTO1 [PMID 16930657, 31009485]; PNP [PMID 12928150, 19248796, 31009485]; SLCO1B1 [PMID 16479312, 31009485]; SOS1 [PMID 1371879, 1377053, 1460037, 1532814, 1569084, 1604323 and 153 more]; XRCC1 [PMID 16881598].
KRAS is affected by (S)-naringenin [PMID 36235125]; 17beta-estradiol [PMID 16474171, 23094148]; 2,3,7,8-tetrachlorodibenzodioxine [PMID 11007951, 19465110, 20106945, 21570461, 21632981, 22298810 and 1 more]; 5-aza-2'-deoxycytidine [PMID 24704393]; 5-fluorouracil [PMID 15585135, 16803524]; ARS-1620; Antrocin [PMID 36565974]; Arsenic [PMID 32344290]; CGP 52608 [PMID 28238834]; Cobimetinib [PMID 22084396]; Copper [PMID 30911355]; Delta(9)-tetrahydrocannabinol [PMID 16597638]; L-744,832 [PMID 16156861]; N-acetyl-L-cysteine [PMID 19409983]; N-benzyloxycarbonyl-L-leucyl-L-leucyl-L-leucinal [PMID 31806706]; Pemetrexed [PMID 24688052]; Resveratrol [PMID 12002526, 12569576, 23557933, 25280562, 25667456]; Tanshinone I [PMID 30506648]; acrolein [PMID 24812010]; actinomycin D [PMID 27222248]; aristolochic acid A [PMID 33212167]; arsenite(3-) [PMID 24704393, 31009485]; asbestos [PMID 12725029]; benzo[a]pyrene [PMID 27901495]; benzo[a]pyrene diol epoxide I [PMID 18567617, 19150397, 20018196].
KRAS is affected by bisphenol A [PMID 11342245, 16474171, 26063408, 29097150, 33221593, 36235125 and 1 more]; cadmium atom [PMID 20049202, 21120746]; cadmium dichloride [PMID 23811327, 26472689, 27510461, 32512071]; cannabidiol [PMID 32992648]; carbamazepine [PMID 24752500]; chelator [PMID 30911355]; chloroethene [PMID 10629081, 11563603, 12211074, 12670519, 16881598, 17384900]; chymostatin [PMID 33380422]; cisplatin [PMID 27392435]; cobimetinib [PMID 22084396]; coumestrol [PMID 19167446]; curcumin [PMID 17041101]; cycloheximide [PMID 11007951]; diclofenac [PMID 24752500]; dioxygen [PMID 32992648]; dorsomorphin [PMID 27188386]; doxorubicin [PMID 29803840]; genistein [PMID 15256057, 16474171]; guanosine [PMID 9381980]; hydroquinone [PMID 27515134]; ionomycin; irbesartan [PMID 33380422]; isotretinoin [PMID 20436886]; ivermectin [PMID 32959892]; lead diacetate [PMID 22839698].
KRAS is affected by lipopolysaccharide [PMID 35953652]; losartan [PMID 33380422]; lovastatin [PMID 16156861]; manumycin A [PMID 19409983]; mercury dibromide [PMID 26272509, 27188386]; metformin [PMID 29309887]; methohexital [PMID 15263067]; methotrexate [PMID 24688052]; ochratoxin A [PMID 30559759]; oxybenzone [PMID 36581016]; ozone [PMID 32992648]; p-chloromercuribenzoic acid [PMID 26272509, 27188386]; paclitaxel [PMID 29309887]; pentobarbital [PMID 15263067]; phorbol 13-acetate 12-myristate; piperonyl butoxide [PMID 7565889]; pirinixic acid [PMID 19710929]; polychlorobiphenyl [PMID 16474171]; quercetin [PMID 9381980, 10652438, 19424582, 36982678]; secobarbital [PMID 15263067]; selumetinib [PMID 27222248]; sevoflurane [PMID 35953652]; simvastatin [PMID 8063617]; sodium arsenite [PMID 16507464, 17384772, 24431212, 25804888]; sotorasib.
KRAS is affected by testosterone enanthate [PMID 17440010]; thiamylal [PMID 15263067]; thimerosal [PMID 27188386]; tiazofurine [PMID 9381980]; urethane [PMID 16289808, 28818685]; valproic acid [PMID 28001369]; vemurafenib [PMID 27222248]; zinc protoporphyrin [PMID 22839698]; zoledronic acid [PMID 28871336].
KRAS is in a complex with PIK3CA [PMID 15689573]; RAF1 [PMID 9253109, 17097148]; RORA; SOS1 [PMID 15689573].